One subsystem of OptFlux repository model iCY1106, a genome-scale metabolic model of an organism that the file does not name: 1 reaction and 1 gene.

1. Phosphatidylinositol N-acetylglucosaminyltransferase, EC 2.4.1.198
   H+ + udp-n-acetyl-d-glucosamine + 1-phosphatidyl-1d-myo-inositols -> UDP C9H11N2O12P2 + N-Acetyl-D-glucosaminylphosphatidylinositol  (cytoplasm)
   Genes: MA-067-299

Subsystem: Glycan Biosynthesis and Metabolism:Glycosylphosphatidylinositol(GPI)-anchor biosynthesis